Text mining of the figure suggests these Homo sapiens genes: CD4, IFNG, GZMB, TGFB1, IL10
Text mining of the figure suggests these Mus musculus genes: Cd4, Ifng, Gzmb, Tgfb1, Il10

Caption: Agrin promotes NSCLC progression and Treg differentiation via inducing PI3K/AKT signaling pathway. Agrin promotes NSCLC cell proliferation and metastasis, as well as IL-6 expression and secretion, via stimulating PI3K/AKT signaling pathway. IL-6 subsequently induces Treg differentiation. Immunosuppressive cytokines secreted by Tregs might inhibit cytotoxic T cells from releasing cytotoxic cytokines, ultimately triggering tumor immune evasion.
Paper: Agrin Promotes Non-Small Cell Lung Cancer Progression and Stimulates Regulatory T Cells via Increasing IL-6 Secretion Through PI3K/AKT Pathway. Linzhi Han, et al. Front Oncol. 2021;11:804418. PMC8801576, F8
Pathway figure: Agrin Promotes Non-Small Cell Lung Cancer Progression and Stimulates Regulatory T Cells via Increasing IL-6 Secretion Through PI3K/AKT Pathway
